Thiones
organism not stated, Comparative Toxicogenomics Database, MeSH D013871

Thiones analog results in decreased activity of protein:
- ACHE (PMID 29283199)
